Organism: Homo sapiens

Regulation collected from pathway and interaction resources:
- ATM (Serine-protein kinase ATM) acts on [this gene product] [SPIKE; PMID 17525332]
- Binding partners, no direction known: NSMCE3 [HINT, IntAct; PMID 20864041, 21364888, 27427983, 33961781]

Intercellular roles and location: intracellular

Target: NSMCE4A
Identifier: Q9NXX6
Protein name: Non-structural maintenance of chromosomes element 4 homolog A